Aldehyde degradation in Phaeodactylum tricornutum CCAP 1055/1
Subsystem of iLB1027_lipid, a genome-scale metabolic model of Phaeodactylum tricornutum CCAP 1055/1. It holds 7 reactions and 4 genes.

1. Aldehyde dehydrogenase (heptanal) (ALDD3C7_c)
   H2O + Heptanal + NAD+ -> 2 H+ + Heptanoate + NADH  (cytosol)
   Genes: PHATRDRAFT_16540

2. Acyl-CoA synthetase (7:0) (FACOAL_70_c)
   ATP + CoA + Heptanoate -> AMP + Heptanoyl-COA + Diphosphate  (cytosol)
   Genes: PHATRDRAFT_12420 or ACS4

3. Carnitine acyltransferase (C7:0) (CATC70_c)
   L-Carnitine + Heptanoyl-COA -> CoA + Heptanoyl-l-carnitine  (cytosol)
   Genes: PHATRDRAFT_859

4. Aldehyde dehydrogenase  hexadecanal  NAD (ALDD16), EC 1.2.1.48, 1.2.1.3, 1.2.1.5
   H2O + Hexadecanal + NAD+ -> 2 H+ + Hexadecanoate (n-C16:0) + NADH  (cytosol)
   Genes: PHATRDRAFT_16540
   Rhea 33741, 33742; KEGG R01704; MetaNetX MNXR95739

5. Aldehyde dehydrogenase (trans-hexadec-2-enal) (ALDD3C161_c)
   H2O + Hexadecenal + NAD+ -> 2 H+ + (E)-hexadec-2-enoate + NADH  (cytosol)
   Genes: PHATRDRAFT_16540

6. Acyl-CoA synthetase (16:1(2E)) (FACOAL_161_2E_c)
   ATP + CoA + (E)-hexadec-2-enoate -> AMP + (E)-hexadec-2-enoyl-CoA + Diphosphate  (cytosol)
   Genes: PHATRDRAFT_12420 or ACS4

7. Carnitine acyltransferase (C16:1(2E)) (CATC162E_c)
   L-Carnitine + (E)-hexadec-2-enoyl-CoA -> CoA + (2E)-hexadecenoyl-l-carnitine  (cytosol)
   Genes: PHATRDRAFT_859